Organism: Staphylococcus epidermidis (strain ATCC 35984 / DSM 28319 / BCRC 17069 / CCUG 31568 / BM 3577 / RP62A)

Sub-pathway: (S)-lactate from pyruvate
Step 1 of 1: L-lactate dehydrogenase, gene ldh (SERP2156), UniProt Q5HL31, EC 1.1.1.27
  (S)-lactate + NAD(+) = pyruvate + NADH + H(+) [RHEA:23444]
  Regulation: Allosterically activated by fructose 1,6-bisphosphate (FBP).
  Location: Cytoplasm
  Evidence for the pathway: by sequence model

Pathway: pyruvate fermentation to lactate (fermentation) in Staphylococcus epidermidis (strain ATCC 35984 / DSM 28319 / BCRC 17069 / CCUG 31568 / BM 3577 / RP62A).
